# farnesyl-diphosphate:farnesyl-diphosphate farnesyltransferase (4,4'-diapophytoene forming)
KEGG reaction R07652

Equation:
2 trans,trans-Farnesyl diphosphate <=> 4,4'-Diapophytoene + 2 Diphosphate

Compounds:
Diphosphate (C00013, H4P2O7)
trans,trans-Farnesyl diphosphate (C00448, C15H28O7P2)
4,4'-Diapophytoene (C16144, C30H48)

Enzymes:
4,4'-diapophytoene synthase (EC 2.5.1.96)

Orthologs:
4,4'-diapophytoene synthase (crtM, K10208)

Comment:
two-step reaction (see R00702+R09793)

Cross-references:
RHEA: 31550
